KDM8: pathway-derived functional interactions
Reactome functional interaction network. Organism: Homo sapiens.

KDM8 acts on [catalysis] RCCD1, RPS6.
KDM8 is acted on by [expression control] SRF.